Text mining of the figure suggests these Homo sapiens genes: EIF2A, CD47, MYC, DCP2, CAPRIN1, AGO2

Caption: RNA granules and caprin-1-associated tumorigenesis. Caprin-1 mRNA is produced in the nucleus and transported into mRNP or the SG through the transport granule, and finally degraded in the P-body. Caprin-1-associated tumorigenesis takes place primarily through affecting SG-mediated tumorigenic characteristics and the MYC-mediated immune checkpoint. eIF2α can be activated by various stress stimuli and induces SG formation, thereby leading to tumorigenic characteristics, such as increased transition from the G1 to the S phase of the cell cycle, increased Ras signaling pathway, EMT and decreased apoptosis. Caprin-1 can also indirectly enhance the expression of immune checkpoint proteins, such as CD47 and PD-L1, through MYC, which is one of the regulatory targets of caprin-1. Caprin-1, cytoplasmic activation/proliferation-associated protein-1; mRNP, mRNA protein complexes; SG, stress granule; P-body, processing body; eIF2α, eukaryotic translation initiation factor 2α; EMT, epithelial to mesenchymal transition; PD-L1, programmed death-ligand 1; TIA-1, T-cell-restricted intracellular antigen-1; TTP, tristetraprolin; mTORC1, mammalian target of rapamycin complex 1; DCP, decapping enzyme; Ago2, argonaute 2; G3BP, GTPase-activating protein (Src homology 3 domain) binding protein; FMRP, fragile X mental retardation 1.
Paper: Role of caprin-1 in carcinogenesis. Zhuo-Shun Yang, et al. Oncol Lett. 2019 Jul;18(1):15-21. PMC6540157, F1
Pathway figure: RNA granules and caprin-1-associated tumorigenesis
